TPP regulon
Bacillus halodurans C-125, RegPrecise 3

Biological process: Thiamine biosynthesis
Effector: Thiamine pyrophosphate
Regulator family: RF00059
Regulog: TPP - Bacillales
Regulator type: RNA regulatory element
Size: 8 genes in 4 operons
Method: comparative genomics reconstruction; positions are relative to the first gene's start codon

Regulated operons:
Operon ylmB
  Element: GAATCCACTAGGGGT... at -205 (score 67.6)
  ylmB (BH2678): N-formyl-4-amino-5-aminomethyl-2-methylpyrimidine deformylase ( EC 3.5.1.- )
Operon thiC-thiS-thiG-thiO-thiD
  Element: CAGGAGACTAGGGGT... at -195 (score 66.8)
  thiC (BH1431): Phosphomethylpyrimidine synthase
  thiS (BH1432): Sulfur carrier protein ThiS
  thiG (BH1433): Thiazole synthase ThiG
  thiO (BH1434): Glycine oxidase ThiO (EC 1.4.3.19)
  thiD (BH1435): Phosphomethylpyrimidine kinase (EC 2.7.4.7)
Operon thiC
  Element: GAAATAACTAGGGGA... at -253 (score 76.4)
  thiC (BH1933): Thiamin biosynthesis protein ThiC
Operon thiT
  Element: ATAACCACTAGGGGT... at -163 (score 77)
  thiT (BH0830): Substrate-specific component ThiT of thiamin ECF transporter
